Reaction catalysed:
- (3R)-3-hydroxy-L-aspartate = glyoxylate + glycine
Rhea reactions: (3R)-3-hydroxy-L-aspartate = glyoxylate + glycine (RHEA:14377)

This is EC 4.1.3.14, L-erythro-3-hydroxyaspartate aldolase.
Other names: erythro-3-hydroxy-Ls-aspartate glyoxylate-lyase
Class: Lyases (EC 4.-.-.-) > Carbon-carbon lyases (EC 4.1.-.-) > Oxo-acid-lyases (EC 4.1.3.-)
